UDP-α-D-galacturonate biosynthesis I (from UDP-D-glucuronate)

Organism: Arabidopsis thaliana
Source: AraCyc PMN 17

Reaction steps:
1. UDP-α-D-glucuronate <=> UDP-α-D-galacturonate (EC 5.1.3.6; UDP-GLUCURONATE-4-EPIMERASE-RXN)
   enzyme: UDP-glucuronate 4-epimerase, encoded by GAE6 (AT3G23820); evidence: PMID 15247385. Note: The enzyme encoded by Arabidopsis GAE6 is similar to that encoded by GAE1, which has been shown to have UDP-glucuronate 4-epimerase activity [PMID 15247385]. It was reported that this gene also encodes a protein with UDP-glucuronate 4-epimerase activity although the data was not shown [PMID 15247385].
   enzyme: UDP-glucuronate 4-epimerase, encoded by GAE5 (AT4G12250); evidence: PMID 15247385. Note: The enzyme encoded by Arabidopsis GAE5 is similar to that encoded by GAE1, which has been shown to have UDP-glucuronate 4-epimerase activity [PMID 15247385]. Although it has been postulated that GAE5 also has this activity, this assessment has not been experimentally verified.
   enzyme: UDP-glucuronate 4-epimerase, encoded by GAE2 (AT1G02000); evidence: PMID 15247385. Note: The enzyme encoded by Arabidopsis GAE2 is similar to that encoded by GAE1, which has been shown to have UDP-glucuronate 4-epimerase activity [PMID 15247385]. Although it has been postulated that GAE2 also has this activity, this assessment has not been experimentally verified.
   enzyme: UDP-glucuronate 4-epimerase, encoded by GAE1 (AT4G30440); inhibited by UDP-α-D-xylose; evidence: PMID 15247385. Note: The Arabidopsis thaliana gene GAE1 was heterologously expressed in the yeast Pichia pastoris. Crude extracts of the recombinant yeast were shown to catalyze the 4-epimerization of UDP-glucuronate and UDP-galacturonate [PMID 15247385].
   enzyme: UDP-glucuronate 4-epimerase, encoded by GAE3 (AT4G00110); evidence: PMID 15247385. Note: The enzyme encoded by Arabidopsis GAE3 is similar to that encoded by GAE1, which has been shown to have UDP-glucuronate 4-epimerase activity [PMID 15247385]. Although it has been postulated that GAE3 also has this activity, this assessment has not been experimentally verified.

Genes (6): GAE6, GAE5, GAE2, GAE1, GAE3, GAE4

Identifier: PWY-4861
Pathway class: UDP-sugar Biosynthesis
Part of: UDP-sugars interconversion
Linked pathways: UDP-α-D-galacturonate -> homogalacturonan biosynthesis; UDP-α-D-glucuronate -> UDP-α-D-xylose biosynthesis
References: PMID 15563616, 11554483, 14670712

Summary:
Supporting evidence for this pathway in Arabidopsis thaliana col: This pathway is on the list of Common Viridiplantae Pathways (CVP) generated for the COMET project, which includes pathways that are thought to be present in all or most Viridiplantae species including algae. All UPP pathways are automatically imported into databases regardless of Pathologic predictions. Summary from MetaCyc: In plants, D-galacturonate (GalA) is a major sugar residue of polysaccharides and a minor component of some plant arabinogalactan proteins [PMID 8727785]. In bacteria, GalA is found in various cell-surface polysaccharides such as the O-antigens of the Gram-negative bacteria Escherichia coli O113 and Vibrio cholerae [PMID 14670712]. The incorporation of GalA into those polysaccharides is performed by transfer of the GalA residue from its activated nucleotide-sugar form UDP-α-D-galacturonate (UDP-GalA). This nucleotide sugar is formed through the conversion of UDP-α-D-glucuronate (UDP-GlcA) to UDP-GalA by a nucleotide-sugar 4-epimerase [PMID 15563616]. For some plants, the UDP-α-D-glucuronate biosynthesis (from myo-inositol) pathway was shown to be a major source of UDP-GalA. However, myo-inositol is not always a quantitatively important source of carbon for cell wall uronide and pentose units.
